Organism: Homo sapiens

Regulation collected from pathway and interaction resources:
- CALM1 (Calmodulin-1) acts on [this gene product] [CellTalkDB, Fantom5, HPRD, iTALK; PMID 32196115, 15494036]
- GAD1 (Glutamate decarboxylase 1) activates [this gene product] [CellTalkDB, Fantom5, HPMR, Wang, iTALK; PMID 32196115, 1780024]
- GLS2+SLC17A6 complex acts on [this gene product] [CellChatDB, CellPhoneDB; PMID 14612154, 24155668]
- GLS2+SLC17A7 complex acts on [this gene product] [CellChatDB, CellPhoneDB; PMID 14612154, 24155668]
- GLS2+SLC17A8 complex acts on [this gene product] [CellChatDB, CellPhoneDB; PMID 14612154, 24155668]
- GLS2+SLC1A1 complex acts on [this gene product] [CellChatDB, CellPhoneDB; PMID 14612154, 24155668]
- GLS2+SLC1A2 complex acts on [this gene product] [CellChatDB, CellPhoneDB; PMID 14612154, 24155668]
- GLS2+SLC1A3 complex acts on [this gene product] [CellChatDB, CellPhoneDB; PMID 14612154, 24155668]
- GLS2+SLC1A6 complex acts on [this gene product] [CellChatDB, CellPhoneDB; PMID 14612154, 24155668]
- GLS2+SLC1A7 complex acts on [this gene product] [CellChatDB, CellPhoneDB; PMID 14612154, 24155668]
- GLS+SLC17A6 complex acts on [this gene product] [CellChatDB, CellPhoneDB; PMID 14612154, 24155668]
- GLS+SLC17A7 complex acts on [this gene product] [CellChatDB, CellPhoneDB; PMID 14612154, 24155668]
- GLS+SLC17A8 complex acts on [this gene product] [CellChatDB, CellPhoneDB; PMID 14612154, 24155668]
- GLS+SLC1A1 complex acts on [this gene product] [CellChatDB, CellPhoneDB; PMID 14612154, 24155668]
- GLS+SLC1A2 complex acts on [this gene product] [CellChatDB, CellPhoneDB; PMID 14612154, 24155668]
- GLS+SLC1A3 complex acts on [this gene product] [CellChatDB, CellPhoneDB; PMID 14612154, 24155668]
- GLS+SLC1A6 complex acts on [this gene product] [CellChatDB, CellPhoneDB; PMID 14612154, 24155668]
- GLS+SLC1A7 complex acts on [this gene product] [CellChatDB, CellPhoneDB; PMID 14612154, 24155668]
- FLNA (Filamin-A) acts on [this gene product] [Cellinker, HPRD; PMID 11943148]
- GNA15 (Guanine nucleotide-binding protein subunit alpha-15) acts on [this gene product] [Cellinker, HPRD; PMID 8863838]
- E2F4 (Transcription factor E2F4) regulates transcription of [this gene product] [HTRIdb; PMID 17531812]
- hsa-miR-1202 targets the mRNA of [this gene product] [miRTarBase; PMID 24908571]
- 33032 acts on [this gene product] [Guide2Pharma; PMID 10443583]
- Binding partners, no direction known: [this gene product] [HINT, HPRD; PMID 34135510, 37286794, 11801738]

Intercellular roles and location: adhesion, cell adhesion, cell surface, extracellular, intracellular, plasma membrane, plasma membrane transmembrane, receptor, transmembrane

Target: GRM4
Identifier: Q14833
Protein name: Metabotropic glutamate receptor 4